Reaction catalysed:
- 3-hydroxybenzoyl-CoA + AH2 + 2 ATP + 2 H2O = 3-hydroxycyclohexa-1,5-diene-1-carbonyl-CoA + A + 2 ADP + 2 phosphate + 2 H(+)
Rhea reactions: 3-hydroxybenzoyl-CoA + AH2 + 2 ATP + 2 H2O = 3-hydroxycyclohexa-1,5-diene-1-carbonyl-CoA + A + 2 ADP + 2 phosphate + 2 H(+) (RHEA:25420)
Cofactors recorded on its proteins: [4Fe-4S] cluster (2), iron-sulfur cluster (2), an oxidized flavin (2)

Swiss-Prot proteins (4 in 1 organisms):
- Thauera aromatica: bcrA (O87876), bcrB (O87875), bcrC (O87874), bcrD (O87877)

This is EC 1.3.99.n1, 3-hydroxybenzoyl-CoA reductase.
Other names: 3-hydroxybenzoyl-CoA reductase (dearomatising)
Class: Oxidoreductases (EC 1.-.-.-) > Acting on the CH-CH group of donors (EC 1.3.-.-) > With other acceptors (EC 1.3.99.-)
Comments:
- Reduced methyl viologen can act as electron donor.
- The enzyme also catalyzes the reaction of EC 1.3.7.8.
- The reaction is catalyzed by a heterotetramer.
